MNXR203136: reaction in the MetaNetX namespace

Reaction: AH2 + cyclo(L-arginyl-L-dehydrotyrosyl) + O2 = cyclo(L-arginyl-(Z)-dehydro-3,4-dihydroxytyrosyl) + A + H2O
Not balanced or not checked.

The same reaction in each source database:
- Rhea 80211: cyclo(L-arginyl-L-dehydrotyrosyl) + AH2 + O2 = cyclo(L-arginyl-(Z)-dehydro-3,4-dihydroxytyrosyl) + A + H2O
